Organism: Homo sapiens

Ligands in cell-cell communication lists:
CD200 (OX-2 membrane glycoprotein): listed by CellChatDB v2, CellPhoneDB v5, CellTalkDB, Cellinker (via LIANA), ConnectomeDB2025, ICELLNET v2, LIANA consensus, LRdb, NicheNet v1, NicheNet v2, connectomeDB2020; CD200 signalling; cell-cell contact; ligand-receptor; plasma membrane ligand; predicted; PMID 22020332, 15187158, 23602662, 23691022, 2020332
SCN2B (Sodium channel regulatory subunit beta-2): listed by Cellinker (via LIANA)

Receptor: CD200R1
Protein name: Cell surface glycoprotein CD200 receptor 1